# alpha-Kosin
KEGG compound C10704

Properties:
  Formula: C25H32O8
  Exact mass: 460.2097
  Mol weight: 460.52

Classification:
  Phytochemical compounds > Polyketides > Others > Phloroglucinols

Cross-references:
  CAS: 568-50-3
  PubChem: 12887
  ChEBI: 10285
  KNApSAcK: C00002700
  J-GLOBAL: J9.423D
